3-Phosphoglycerate Dehydrogenase Deficiency
Source: PathBank, through Pathway Commons. Organism: Homo sapiens.
The pairs below are inferred automatically from reactions and complexes. Any citations are for those, not for the pair itself.

Relations between its molecules:
- AGXT catalyses a step that precedes the step catalysed by ALAS1 [PMID 2095458, 6783036]; GATM [PMID 3800397, 6783036]; GCAT [PMID 6783036]; GLDC; SHMT2 [PMID 6783036, 8999870].
- ALAS1 catalyses a step that precedes the step catalysed by ALDH2; DLD [PMID 1429740, 1542694, 1939222, 2095458, 2188967, 2263504 and 19 more].
- ALDH2 catalyses a step that precedes the step catalysed by AGXT, DLD.
- AMT catalyses a step that precedes the step catalysed by DLD; SHMT2 [PMID 6469978, 8505317, 8611185, 9038835, 15355973, 21876188].
- BHMT catalyses a step that precedes the step catalysed by CBS; DMGDH [PMID 6180732, 8798461].
- CBS catalyses a step that precedes the step catalysed by BHMT; CTH [PMID 681363, 6456763, 10052942, 10212249, 11524006, 19261609 and 1 more].
- Each of CTH, MAOA catalyses a step that precedes the step catalysed by SDS.
- DLD catalyses a step that precedes the step catalysed by GCAT [PMID 1542694, 2263504, 10712613, 12372595, 15355973, 16436377]; GLDC.
- DMGDH catalyses a step that precedes the step catalysed by GNMT.
- GAMT catalyses a step that precedes the step catalysed by GNMT [PMID 2001229, 10843803, 11810299].
- GATM catalyses a step that precedes the step catalysed by AGXT, ALAS1, GCAT, GLDC, SHMT2.
- GCAT catalyses a step that precedes the step catalysed by DLD [PMID 1429740, 1542694, 2263504, 2365818, 2914958, 3718468 and 5 more].
- GLDC catalyses a step that precedes the step catalysed by AMT.
- GLYCTK catalyses a step that precedes the step catalysed by PHGDH [PMID 11751922].
- GNMT catalyses a step that precedes the step catalysed by ALAS1, SARDH, SHMT1, SHMT2; GAMT [PMID 2001229, 10843803, 11810299].
- PHGDH catalyses a step that precedes the step catalysed by GLYCTK; PSAT1 [PMID 10713460, 11751922, 12633500, 19235232].
- PSAT1 catalyses a step that precedes the step catalysed by PHGDH; PSPH [PMID 9188776, 9573387, 12213811, 12633500].
- PSPH catalyses a step that precedes the step catalysed by CBS [PMID 681363, 6456763, 9188776, 10052942, 11524006, 12213811 and 1 more]; SDS [PMID 2674117, 9188776, 9573387, 12213811, 18342636]; SHMT1 [PMID 8505317, 8611185, 9038835, 9188776, 9573387, 9753690 and 1 more]; SRR [PMID 9188776, 11054547, 12213811, 12393813, 15193426, 15536068 and 2 more].
- SARDH catalyses a step that precedes the step catalysed by AGXT, GATM, GNMT, SHMT1; GCAT [PMID 2263504, 10444331, 10712613]; GLDC [PMID 1959641, 1993704, 2025283, 10444331, 15355973, 22825317]; SHMT2 [PMID 8505317, 8611185, 9038835, 10444331, 21876188, 22825317].
- SDS catalyses a step that precedes the step catalysed by CBS, SHMT1, SRR.
- SHMT1 catalyses a step that precedes the step catalysed by ALAS1 [PMID 627563, 2095458, 8505317]; CBS [PMID 681363, 8505317, 19531479]; GARS1 [PMID 627563, 3110140, 6795186, 8505317, 9753690, 11802770 and 1 more]; GNMT [PMID 627563, 3110140, 6795186, 8505317, 8611185, 9038835 and 5 more]; SDS [PMID 2674117, 8505317, 8611185, 9038835, 18342636]; SHMT2 [PMID 627563, 8999870]; SRR [PMID 8505317, 11054547].
- SHMT2 catalyses a step that precedes the step catalysed by AGXT [PMID 6783036, 8999870]; AMT [PMID 627563, 6469978, 8505317, 8611185, 9038835, 15355973 and 1 more]; GATM [PMID 3800397, 8999870]; GCAT [PMID 627563, 2263504, 8505317, 8611185, 8999870, 9038835 and 1 more]; GLDC [PMID 627563, 8505317, 8611185, 9038835, 15355973]; GNMT [PMID 8999870]; SHMT1.
- acetyl-CoA is consumed under control of GCAT.
- water is consumed under control of CTH, SHMT1.
- succinyl-CoA is consumed under control of ALAS1.
- S-adenosyl-L-methionine is consumed under control of GNMT [PMID 10843803, 11810299].
- glycine is consumed under control of AGXT, GARS1; ALAS1 [PMID 2263504]; GATM [PMID 8547310]; GCAT [PMID 2263504, 10712613]; GLDC [PMID 15355973]; GNMT [PMID 10843803, 11810299]; SHMT1, SHMT2 [PMID 8505317, 8611185, 9038835].
- sarcosine is consumed under control of GNMT; SARDH [PMID 10444331].
- (6R)-5,10-methylenetetrahydrofolate(2-) is consumed under control of SHMT1, SHMT2 [PMID 8505317, 8611185, 9038835].
- O-phospho-L-serine is consumed under control of PSAT1; PSPH [PMID 9188776, 9573387].
- Each of orotidine 5'-phosphate, L-arginine is consumed under control of GATM.
- Each of NAD(+), dihydrolipoic acid is consumed under control of DLD.
- Each of L-glutamic acid, 2-oxoglutaric acid is consumed under control of PSAT1.
- ammonia is consumed under control of SDS.
- guanidinoacetic acid is consumed under control of GAMT [PMID 2001229, 8651275]; GATM [PMID 8547310].
- S-adenosyl-L-homocysteine is consumed under control of GAMT [PMID 2001229]; GNMT.
- glyoxylic acid is consumed under control of AGXT [PMID 1703535, 2363689, 3416563, 12899834, 15802217].
- 8-[(Aminomethyl)sulfanyl]-6-sulfanyloctanoic acid is consumed under control of AMT.
- L-alanine is consumed under control of AGXT [PMID 1703535, 9038835, 9783918].
- 3-phosphoglyceric acid is consumed under control of GLYCTK, PHGDH.
- L-serine is consumed under control of AGXT [PMID 9783918, 10960483]; CBS, SARS1, SRR; SDS [PMID 2674117]; SHMT1, SHMT2 [PMID 8505317, 8611185, 9038835].
- methylglyoxal is consumed under control of ALDH2.
- homocysteine is consumed under control of BHMT, CBS.
- L-cystathionine is consumed under control of CTH [PMID 10212249, 10727430, 15189131, 19261609].
- N,N-dimethylglycine is consumed under control of DMGDH [PMID 1123190, 10767172].
- glycine betaine is consumed under control of BHMT [PMID 8798461, 9281325, 18230605, 18457970, 23665415].
- aminoacetone is consumed under control of MAOA.
- 5,6,7,8-tetrahydrofolic acid is consumed under control of AMT, SHMT1, SHMT2.
- (R)-lipoic acid is consumed under control of GLDC.
- 3-hydroxypyruvic acid is consumed under control of AGXT.
- 3-phosphonooxypyruvic acid is consumed under control of PHGDH; PSAT1 [PMID 12633500].
- D-glyceric acid is consumed under control of GLYCTK.
- pyruvic acid is consumed under control of AGXT, SDS.
- acetyl-CoA is used to produce Coenzyme A, L-2-amino-3-oxobutanoic acid.
- water is used to produce 2-oxobutanoic acid, 5,6,7,8-tetrahydrofolic acid, L-cysteine, L-serine, ammonia.
- succinyl-CoA is used to produce 5-aminolevulinic acid, Coenzyme A.
- S-adenosyl-L-methionine is used to produce sarcosine [PMID 10843803, 11810299]; S-adenosyl-L-homocysteine [PMID 1528988, 1594447, 1847521, 1965190, 2001229, 2403362 and 29 more].
- glycine is used to produce 5,6,7,8-tetrahydrofolic acid, 8-[(Aminomethyl)sulfanyl]-6-sulfanyloctanoic acid, Coenzyme A, L-alanine, carbon dioxide, glyoxylic acid, orotidine 5'-phosphate; S-adenosyl-L-homocysteine, sarcosine [PMID 10843803, 11810299]; adenosine 5'-monophosphate [PMID 911815, 1874447, 1998498, 2176490, 2785919, 3170595 and 24 more]; guanidinoacetic acid [PMID 8547310]; L-serine [PMID 8505317, 8611185, 9038835]; 5-aminolevulinic acid [PMID 2263504]; L-2-amino-3-oxobutanoic acid [PMID 10712613].
- sarcosine is used to produce S-adenosyl-L-methionine; glycine [PMID 10444331, 10642506]; formaldehyde [PMID 10642506].
- (6R)-5,10-methylenetetrahydrofolate(2-) is used to produce L-serine [PMID 8505317, 8611185, 9038835]; 5,6,7,8-tetrahydrofolic acid.
- O-phospho-L-serine is used to produce 3-phosphonooxypyruvic acid, L-glutamic acid; L-serine [PMID 9188776, 9573387].
- orotidine 5'-phosphate is used to produce L-arginine, glycine.
- Each of NAD(+), dihydrolipoic acid is used to produce (R)-lipoic acid, NADH.
- L-glutamic acid is used to produce 2-oxoglutaric acid, O-phospho-L-serine.
- ammonia is used to produce L-serine.
- guanidinoacetic acid is used to produce L-arginine, S-adenosyl-L-methionine; glycine [PMID 8547310]; creatine [PMID 2001229].
- L-arginine is used to produce guanidinoacetic acid, orotidine 5'-phosphate.
- S-adenosyl-L-homocysteine is used to produce S-adenosyl-L-methionine [PMID 2001229, 2403362, 9380738, 11559542]; creatine, glycine.
- glyoxylic acid is used to produce glycine, pyruvic acid.
- 8-[(Aminomethyl)sulfanyl]-6-sulfanyloctanoic acid is used to produce (6R)-5,10-methylenetetrahydrofolate(2-), ammonia, dihydrolipoic acid.
- L-alanine is used to produce glycine [PMID 1703535, 9038835, 9783918, 15240345]; L-serine, pyruvic acid.
- 3-phosphoglyceric acid is used to produce 3-phosphonooxypyruvic acid, ATP, D-glyceric acid.
- L-serine is used to produce 3-hydroxypyruvic acid, D-serine, ammonia, pyruvic acid, water; (6R)-5,10-methylenetetrahydrofolate(2-), glycine [PMID 8505317, 8611185, 9038835]; adenosine 5'-monophosphate [PMID 911815, 1874447, 1998498, 2176490, 2785919, 3170595 and 23 more]; L-alanine [PMID 6469715, 9783918, 10347152, 10960483]; L-cystathionine [PMID 681363, 9790750].
- methylglyoxal is used to produce pyruvic acid.
- homocysteine is used to produce L-cystathionine, L-methionine, N,N-dimethylglycine, water.
- L-cystathionine is used to produce 2-oxobutanoic acid, ammonia [PMID 10212249, 19261609]; L-cysteine [PMID 10727430, 15189131].
- N,N-dimethylglycine is used to produce formaldehyde, sarcosine [PMID 1123190, 10767172].
- glycine betaine is used to produce L-methionine, N,N-dimethylglycine [PMID 9281325].
- aminoacetone is used to produce ammonia, hydrogen peroxide, methylglyoxal.
- 5,6,7,8-tetrahydrofolic acid is used to produce (6R)-5,10-methylenetetrahydrofolate(2-), ammonia, dihydrolipoic acid, glycine, water.
- (R)-lipoic acid is used to produce 8-[(Aminomethyl)sulfanyl]-6-sulfanyloctanoic acid, carbon dioxide.
- 3-hydroxypyruvic acid is used to produce L-serine, pyruvic acid.
- 2-oxoglutaric acid is used to produce 3-phosphonooxypyruvic acid, L-glutamic acid.
- 3-phosphonooxypyruvic acid is used to produce O-phospho-L-serine [PMID 12633500]; 2-oxoglutaric acid, 3-phosphoglyceric acid.
- D-glyceric acid is used to produce 3-phosphoglyceric acid.
- pyruvic acid is used to produce 3-hydroxypyruvic acid, L-alanine, L-serine, glyoxylic acid.
- L-2-amino-3-oxobutanoic acid is used to produce aminoacetone.
- AGXT controls production of glycine [PMID 1703535, 9038835, 9783918]; 3-hydroxypyruvic acid, L-serine, glyoxylic acid, pyruvic acid; L-alanine [PMID 9783918, 10960483].
- ALAS1 controls production of Coenzyme A; 5-aminolevulinic acid [PMID 2263504].
- ALDH2 controls production of pyruvic acid.
- AMT controls production of (6R)-5,10-methylenetetrahydrofolate(2-) [PMID 15355973]; ammonia [PMID 6469978]; dihydrolipoic acid.
- BHMT controls production of L-methionine, N,N-dimethylglycine [PMID 9281325].
- CBS controls production of water; L-cystathionine [PMID 10052942, 11524006].
- CTH controls production of ammonia [PMID 6456763, 10212249, 11578145, 16037612, 16444005, 17451884 and 2 more]; L-cysteine [PMID 10727430, 15189131]; 2-oxobutanoic acid [PMID 6456763, 10212249, 11578145, 16037612, 16444005, 19261609].
- DLD controls production of (R)-lipoic acid, NADH.
- DMGDH controls production of sarcosine [PMID 1123190, 10767172]; formaldehyde [PMID 1123190, 10767172, 11231903].
- GAMT controls production of S-adenosyl-L-methionine, creatine [PMID 2001229].
- Each of GARS1, SARS1 controls production of adenosine 5'-monophosphate.
- GATM controls production of glycine [PMID 8547310]; L-arginine, orotidine 5'-phosphate; guanidinoacetic acid [PMID 8547310, 9148748, 9218780, 11555793].
- GCAT controls production of Coenzyme A; L-2-amino-3-oxobutanoic acid [PMID 10712613].
- GLDC controls production of 8-[(Aminomethyl)sulfanyl]-6-sulfanyloctanoic acid, carbon dioxide.
- GLYCTK controls production of 3-phosphoglyceric acid, D-glyceric acid.
- GNMT controls production of S-adenosyl-L-methionine, glycine; S-adenosyl-L-homocysteine, sarcosine [PMID 10843803, 11810299].
- MAOA controls production of ammonia [PMID 4398930, 6408492, 8211186, 8515683]; hydrogen peroxide [PMID 2764901, 3996536, 4156831, 4398930, 6408492, 8211186 and 12 more]; methylglyoxal.
- PHGDH controls production of 3-phosphoglyceric acid; 3-phosphonooxypyruvic acid [PMID 19235232].
- PSAT1 controls production of O-phospho-L-serine [PMID 12633500]; 2-oxoglutaric acid, 3-phosphonooxypyruvic acid, L-glutamic acid.
- PSPH controls production of L-serine [PMID 9188776, 9573387].
- SARDH controls production of glycine [PMID 10444331]; formaldehyde [PMID 10444331, 22825317].
- SDS controls production of L-serine, ammonia, pyruvic acid.
- SHMT1 controls production of 5,6,7,8-tetrahydrofolic acid, water; glycine [PMID 627563, 8505317, 8611185, 9038835]; (6R)-5,10-methylenetetrahydrofolate(2-), L-serine [PMID 8505317, 8611185, 9038835].
- SHMT2 controls production of glycine [PMID 627563, 8505317, 8611185, 9038835]; (6R)-5,10-methylenetetrahydrofolate(2-), L-serine [PMID 8505317, 8611185, 9038835]; 5,6,7,8-tetrahydrofolic acid.
- SRR controls production of D-serine [PMID 11054547, 12393813, 15193426, 15536068, 20106978, 24795622].
- Each of acetyl-CoA, succinyl-CoA reacts with glycine.
- water reacts with (6R)-5,10-methylenetetrahydrofolate(2-), L-cystathionine, glycine.
- S-adenosyl-L-methionine reacts with glycine [PMID 10843803, 11810299].
- glycine reacts with (6R)-5,10-methylenetetrahydrofolate(2-) [PMID 8505317, 8611185, 9038835]; (R)-lipoic acid, L-arginine, pyruvic acid.
- Each of sarcosine, guanidinoacetic acid reacts with S-adenosyl-L-homocysteine.
- O-phospho-L-serine reacts with 2-oxoglutaric acid.
- orotidine 5'-phosphate reacts with guanidinoacetic acid.
- NAD(+) reacts with dihydrolipoic acid.
- L-glutamic acid reacts with 3-phosphonooxypyruvic acid.
- ammonia reacts with pyruvic acid.
- ADP reacts with 3-phosphoglyceric acid.
- glyoxylic acid reacts with L-alanine.
- 8-[(Aminomethyl)sulfanyl]-6-sulfanyloctanoic acid reacts with 5,6,7,8-tetrahydrofolic acid.
- L-alanine reacts with 3-hydroxypyruvic acid.
- L-serine reacts with 5,6,7,8-tetrahydrofolic acid, homocysteine, pyruvic acid.
- homocysteine reacts with glycine betaine.

Genes (26): AGXT, ALAS1, ALDH2, AMT, BHMT, CBS, CTH, DLD, DMGDH, GAMT, GARS1, GATM, GCAT, GLDC, GLYCTK, GNMT, MAOA, PHGDH, PSAT1, PSPH, SARDH, SARS1, SDS, SHMT1, SHMT2, SRR
Small molecules (49): (6R)-5,10-methylenetetrahydrofolate(2-); (R)-lipoic acid; 2-oxobutanoic acid; 2-oxoglutaric acid; 3-hydroxypyruvic acid; 3-phosphoglyceric acid; 3-phosphonooxypyruvic acid; 5,6,7,8-tetrahydrofolic acid; 5-aminolevulinic acid; 8-[(Aminomethyl)sulfanyl]-6-sulfanyloctanoic acid; ADP; ATP; Coenzyme A; D-glyceric acid; D-serine; L-2-amino-3-oxobutanoic acid; L-alanine; L-arginine; L-cystathionine; L-cysteine; L-glutamic acid; L-methionine; L-serine; N,N-dimethylglycine; NAD(+); NADH; O-phospho-L-serine; S-adenosyl-L-homocysteine; S-adenosyl-L-methionine; acetyl-CoA; adenosine 5'-monophosphate; aminoacetone; ammonia; carbon dioxide; creatine; dihydrolipoic acid; formaldehyde; glycine; glycine betaine; glyoxylic acid; guanidinoacetic acid; homocysteine; hydrogen peroxide; methylglyoxal; orotidine 5'-phosphate; pyruvic acid; sarcosine; succinyl-CoA; water